Pathway: polypeptide chain elongation
Organism: Shigella flexneri

Class: Protein biosynthesis

Member: Elongation factor P, gene efp (SF4303), UniProt P0A6N7
  Location: Cytoplasm
  Function: Involved in peptide bond synthesis. Alleviates ribosome stalling that occurs when 3 or more consecutive Pro residues or the sequence PPG is present in a protein, possibly by augmenting the peptidyl transferase activity of the ribosome. Modification of Lys-34 is required for alleviation.
  Evidence for the pathway: by sequence model
Member: Elongation factor protein EfpL, gene efpL (SF2258), UniProt Q83KE6
  Location: Cytoplasm
  Function: Involved in peptide bond synthesis. Alleviates ribosome stalling at di-proline-containing sequences; in rare cases stalled nascent peptides lacking di-Pro can also be rescued.
  Evidence for the pathway: by sequence model
